Signed pathway graph from Reactome. Organism: Homo sapiens.

- Mitotic checkpoint complex is a complex of BUB3, UniProt:O60566 BUB1B, CDC20, MAD2L1
- MCC:APC/C complex is a complex of anaphase promoting complex (APC/C), Mitotic checkpoint complex

Genes (6): APC, BUB1B, BUB3, CDC20, MAD2L1, MCC

Pathway: Inactivation of APC/C via direct inhibition of the APC/C complex